Candidate Homo sapiens genes, from OCR of the figure and alias matching: MAVS, TRAF6, IRF3, MX1, ISG15, IL1B, MYD88, IRAK1, IRAK4

Caption: Proposed model for the mechanism by which induced miR-2187 negatively regulates NF-κB and IRF3 signaling expression by targeting TRAF6, thereby avoiding excessive inflammation and immune responses.
Paper: MicroRNA-2187 Modulates the NF-κB and IRF3 Pathway in Teleost Fish by Targeting TRAF6. Wenya Gao, et al. Front Immunol. 2021;12:647202. PMC7917119, Figure 9
Pathway figure: Proposed model for the mechanism by which induced miR-2187 negatively regulates NFKB and IRF3 signaling expression by targeting TRAF6, thereby avoiding excessive inflammation and immune responses
